Pathway: Secondary metabolite biosynthesis
Organism: Aspergillus niger (strain ATCC 1015 / CBS 113.46 / FGSC A1144 / LSHB Ac4 / NCTC 3858a / NRRL 328 / USDA 3528.7) (part 1 of 2)

Class: Secondary metabolite biosynthesis

Member: PKS-NRPS hybrid synthetase ATPKS, gene ATPKS, UniProt G3XNF4, EC 2.3.1.-
  Function: PKS-NRPS hybrid synthetase; part of the gene cluster that mediates the biosynthesis of pyrophen and campyrone B, which represent a class of fungal amino acid-derived alpha-pyrone natural products (PubMed:32159958). The first step of pyrophen biosynthesis is catalyzed by the PKS-NRPS hybrid synthetase ATPKS that uptakes and condensates L-phenylalanine and malonyl-CoA in order to produce desmethyldesacetylpyrophen (PubMed:32159958). Although the A domain does not discriminate between 2 enantiomeric phenylalanines, the downstream KS domain must play a gate keeping role to stereoselectively accept the L-phenylalanyl-S-phosphopantetheine (Ppant)-T domain intermediate for chain elongation (PubMed:32159958). The resulting amino acid derived diketide is off-loaded through lactonization to yield the alpha-pyrone intermediate desmethyldesacetylpyrophen (PubMed:32159958). The cluster-specific O-methyltransferase (OMT) then methylates desmethyldesacetylpyrophen to desacetylpyrophen, which is further acetylated to pyrophen by an endogenous yet unidentified N-acetyltransferase (PubMed:32159958). ATPKS has relaxed substrate specificity to activate and extend branched-chain amino acid L-leucine to produce small amounts of campyrone B (PubMed:32159958).
  Evidence for the pathway: experimental (PMID:32159958)
Member: O-methyltransferase, gene OMT, UniProt G3XNF3, EC 2.1.1.-
  Function: O-methyltransferase; part of the gene cluster that mediates the biosynthesis of pyrophen and campyrone B, which represent a class of fungal amino acid-derived alpha-pyrone natural products (PubMed:32159958). The first step of pyrophen biosynthesis is catalyzed by the PKS-NRPS hybrid synthetase ATPKS that uptakes and condensates L-phenylalanine and malonyl-CoA in order to produce desmethyldesacetylpyrophen (PubMed:32159958). Although the A domain does not discriminate between 2 enantiomeric phenylalanines, the downstream KS domain must play a gate keeping role to stereoselectively accept the L-phenylalanyl-S-phosphopantetheine (Ppant)-T domain intermediate for chain elongation (PubMed:32159958). The resulting amino acid derived diketide is off-loaded through lactonization to yield the alpha-pyrone intermediate desmethyldesacetylpyrophen (PubMed:32159958). The cluster-specific O-methyltransferase (OMT) then methylates desmethyldesacetylpyrophen to desacetylpyrophen, which is further acetylated to pyrophen by an endogenous yet unidentified N-acetyltransferase (PubMed:32159958). ATPKS has relaxed substrate specificity to activate and extend branched-chain amino acid L-leucine to produce small amounts of campyrone B (PubMed:32159958).
  Evidence for the pathway: experimental (PMID:32159958)
Member: Non-reducing polyketide synthase albA, gene albA, UniProt G3XLL5, EC 2.3.1.-
  6 malonyl-CoA + acetyl-CoA + 6 H(+) => naphtopyrone YWA1 + 6 CO2 + 7 CoA + H2O [RHEA:62652] PMID:31067027
  Function: Non-reducing polyketide synthase; part of the gene cluster that mediates the biosynthesis of aurasperone B, a dimeric gamma-naphthopyrone (PubMed:31067027). The first step in the biosynthesis of aurasperone B is the production of gamma-naphthopyrone precursor YWA1 by the non-reducing polyketide synthase albA, via condensation of one acetyl-CoA starter unit with 6 malonyl-CoA units (PubMed:31067027). YWA1 is then methylated by aunE at position C-6 to yield foncesin which is further methylated at position C-8 by aunD to produce fonsecin B (Probable). A key enzyme in the biosynthetic pathway is the cytochrome P450 monooxygenase aunB which catalyzes the oxidative dimerization of fonsecin B to aurasperone B (PubMed:31067027). AunB also catalyzes the oxidative dimerization of rubrofusarin B into aurasperone A (PubMed:31067027).
  Evidence for the pathway: curator inference (PMID:31067027)
Member: Cytochrome P450 monooxygenase aunB, gene aunB, UniProt G3XSI3, EC 1.-.-.-
  2 fonsecin B + NADPH + O2 + H(+) => aurasperone B + NADP(+) + 2 H2O [RHEA:62788] PMID:31067027
  2 rubrofusarin B + NADPH + O2 + H(+) => aurasperone A + NADP(+) + 2 H2O [RHEA:62796] PMID:31067027
  Cofactors: heme
  Function: Cytochrome P450 monooxygenase; part of the gene cluster that mediates the biosynthesis of aurasperone B, a dimeric gamma-naphthopyrone (PubMed:31067027). The first step in the biosynthesis of aurasperone B is the production of gamma-naphthopyrone precursor YWA1 by the non-reducing polyketide synthase albA, via condensation of one acetyl-CoA starter unit with 6 malonyl-CoA units (PubMed:31067027). YWA1 is then methylated by aunE at position C-6 to yield foncesin which is further methylated at position C-8 by aunD to produce fonsecin B (Probable). A key enzyme in the biosynthetic pathway is the cytochrome P450 monooxygenase aunB which catalyzes the oxidative dimerization of fonsecin B to aurasperone B (PubMed:31067027). AunB also catalyzes the oxidative dimerization of rubrofusarin B into aurasperone A (PubMed:31067027).
  Evidence for the pathway: experimental (PMID:31067027)
Member: O-methyltransferase aunD, gene aunD, UniProt G3XSI5, EC 2.1.1.-
  Function: O-methyltransferase; part of the gene cluster that mediates the biosynthesis of aurasperone B, a dimeric gamma-naphthopyrone (PubMed:31067027). The first step in the biosynthesis of aurasperone B is the production of gamma-naphthopyrone precursor YWA1 by the non-reducing polyketide synthase albA, via condensation of one acetyl-CoA starter unit with 6 malonyl-CoA units (PubMed:31067027). YWA1 is then methylated by aunE at position C-6 to yield foncesin which is further methylated at position C-8 by aunD to produce fonsecin B (Probable). A key enzyme in the biosynthetic pathway is the cytochrome P450 monooxygenase aunB which catalyzes the oxidative dimerization of fonsecin B to aurasperone B (PubMed:31067027). AunB also catalyzes the oxidative dimerization of rubrofusarin B into aurasperone A (PubMed:31067027).
  Evidence for the pathway: curator inference (PMID:31067027)
Member: O-methyltransferase aunE, gene aunE, UniProt G3XSI6, EC 2.1.1.-
  Function: O-methyltransferase; part of the gene cluster that mediates the biosynthesis of aurasperone B, a dimeric gamma-naphthopyrone (PubMed:31067027). The first step in the biosynthesis of aurasperone B is the production of gamma-naphthopyrone precursor YWA1 by the non-reducing polyketide synthase albA, via condensation of one acetyl-CoA starter unit with 6 malonyl-CoA units (PubMed:31067027). YWA1 is then methylated by aunE at position C-6 to yield foncesin which is further methylated at position C-8 by aunD to produce fonsecin B (Probable). A key enzyme in the biosynthetic pathway is the cytochrome P450 monooxygenase aunB which catalyzes the oxidative dimerization of fonsecin B to aurasperone B (PubMed:31067027). AunB also catalyzes the oxidative dimerization of rubrofusarin B into aurasperone A (PubMed:31067027).
  Evidence for the pathway: curator inference (PMID:31067027)
Member: Non-reducing polyketide synthase azaA, gene azaA, UniProt G3XMC4, EC 2.3.1.-
  Cofactors: pantetheine 4'-phosphate
  Function: Non-reducing polyketide synthase; part of the gene cluster that mediates the biosynthesis of azaphilones, a class of fungal metabolites characterized by a highly oxygenated pyrano-quinone bicyclic core and exhibiting a broad range of bioactivities (PubMed:22921072). In the first step, the non-reducing polyketide synthase azaA forms the hexaketide precursor from successive condensations of five malonyl-CoA units, presumably with a simple acetyl-CoA starter unit (PubMed:22921072). The reactive polyketide chain then undergoes a PT-mediated C2-C7 cyclization to afford the aromatic ring and is eventually released as an aldehyde through the R-domain (PubMed:22921072). The putative ketoreductase azaE is proposed to catalyze the reduction of the terminal ketone resulting in the early culture product FK17-P2a (PubMed:22921072). The monooxygenase azaH was demonstrated to be the only enzyme required to convert FK17-P2a to azanigerone E (PubMed:22921072). AzaH first hydroxylates the benzaldehyde intermediate FK17-P2a at C4, which triggers the formation of the pyran-ring to afford azanigerone E (PubMed:22921072). In parallel, the 2,4-dimethylhexanoyl chain is synthesized by the HR-PKS azaB and is proposed to be transferred to the C4-hydroxyl of azanigerone E by the acyltransferase azaD directly from the ACP domain of azaB (PubMed:22921072). Alternatively, the 2,4-dimethyl-hexanoyl chain may be offloaded from the HR-PKS as a carboxylic acid and converted to an acyl-CoA by azaF (PubMed:22921072). The resulting acyl-CoA molecule could then be taken up as a substrate by AzaD to form azanigerone B (PubMed:22921072). To yield the carboxylic acid substituent in azanigerone A, the hydroxypropyl side chain of azanigerone B would need to undergo a C-C oxidative cleavage catalyzed by cytochrome P450 AzaI (PubMed:22921072). AzaI is proposed to act on a vicinal diol that leads to a C-C bond scission either through an alkoxyradical intermediate or a peroxy complex (PubMed:22921072). In the biosynthesis of azanigerone A, azanigerone B first undergoes hydroxylation at C10, possibly catalyzed by one of the two FAD-dependent monooxygenases encoded in the cluster, azaG or azaL, resulting in the vicinal diol azanigerone C (PubMed:22921072). Oxidative cleavage of azanigerone C by azaI would yield the corresponding aldehyde derivative of azanigerone A (PubMed:22921072). Finally, the dehydrogenase azaJ is proposed to convert the aldehyde functional group into the carboxylic acid, completing the conversion from azanigerone B to azanigerone A (PubMed:22921072). Alternatively, the oxidation of aldehyde to carboxylic acid may be catalyzed by the same P450 enzyme azaI via consecutive oxidation or by endogenous alcohol dehydrogenase (PubMed:22921072).
  Evidence for the pathway: experimental (PMID:22921072)
Member: Highly reducing polyketide synthase azaB, gene azaB, UniProt G3XMD1, EC 2.3.1.-
  Function: Highly reducing polyketide synthase; part of the gene cluster that mediates the biosynthesis of azaphilones, a class of fungal metabolites characterized by a highly oxygenated pyrano-quinone bicyclic core and exhibiting a broad range of bioactivities (PubMed:22921072). In the first step, the non-reducing polyketide synthase azaA forms the hexaketide precursor from successive condensations of five malonyl-CoA units, presumably with a simple acetyl-CoA starter unit (PubMed:22921072). The reactive polyketide chain then undergoes a PT-mediated C2-C7 cyclization to afford the aromatic ring and is eventually released as an aldehyde through the R-domain (PubMed:22921072). The putative ketoreductase azaE is proposed to catalyze the reduction of the terminal ketone resulting in the early culture product FK17-P2a (PubMed:22921072). The monooxygenase azaH was demonstrated to be the only enzyme required to convert FK17-P2a to azanigerone E (PubMed:22921072). AzaH first hydroxylates the benzaldehyde intermediate FK17-P2a at C4, which triggers the formation of the pyran-ring to afford azanigerone E (PubMed:22921072). In parallel, the 2,4-dimethylhexanoyl chain is synthesized by the HR-PKS azaB and is proposed to be transferred to the C4-hydroxyl of azanigerone E by the acyltransferase azaD directly from the ACP domain of azaB (PubMed:22921072). Alternatively, the 2,4-dimethyl-hexanoyl chain may be offloaded from the HR-PKS as a carboxylic acid and converted to an acyl-CoA by azaF (PubMed:22921072). The resulting acyl-CoA molecule could then be taken up as a substrate by AzaD to form azanigerone B (PubMed:22921072). To yield the carboxylic acid substituent in azanigerone A, the hydroxypropyl side chain of azanigerone B would need to undergo a C-C oxidative cleavage catalyzed by cytochrome P450 AzaI (PubMed:22921072). AzaI is proposed to act on a vicinal diol that leads to a C-C bond scission either through an alkoxyradical intermediate or a peroxy complex (PubMed:22921072). In the biosynthesis of azanigerone A, azanigerone B first undergoes hydroxylation at C10, possibly catalyzed by one of the two FAD-dependent monooxygenases encoded in the cluster, azaG or azaL, resulting in the vicinal diol azanigerone C (PubMed:22921072). Oxidative cleavage of azanigerone C by azaI would yield the corresponding aldehyde derivative of azanigerone A (PubMed:22921072). Finally, the dehydrogenase azaJ is proposed to convert the aldehyde functional group into the carboxylic acid, completing the conversion from azanigerone B to azanigerone A (PubMed:22921072). Alternatively, the oxidation of aldehyde to carboxylic acid may be catalyzed by the same P450 enzyme azaI via consecutive oxidation or by endogenous alcohol dehydrogenase (PubMed:22921072).
  Evidence for the pathway: experimental (PMID:22921072)
Member: Probable esterase azaC, gene azaC, UniProt G3XMB7, EC 3.1.2.-
  Function: Probable esterase; part of the gene cluster that mediates the biosynthesis of azaphilones, a class of fungal metabolites characterized by a highly oxygenated pyrano-quinone bicyclic core and exhibiting a broad range of bioactivities (PubMed:22921072). In the first step, the non-reducing polyketide synthase azaA forms the hexaketide precursor from successive condensations of five malonyl-CoA units, presumably with a simple acetyl-CoA starter unit (PubMed:22921072). The reactive polyketide chain then undergoes a PT-mediated C2-C7 cyclization to afford the aromatic ring and is eventually released as an aldehyde through the R-domain (PubMed:22921072). The putative ketoreductase azaE is proposed to catalyze the reduction of the terminal ketone resulting in the early culture product FK17-P2a (PubMed:22921072). The monooxygenase azaH was demonstrated to be the only enzyme required to convert FK17-P2a to azanigerone E (PubMed:22921072). AzaH first hydroxylates the benzaldehyde intermediate FK17-P2a at C4, which triggers the formation of the pyran-ring to afford azanigerone E (PubMed:22921072). In parallel, the 2,4-dimethylhexanoyl chain is synthesized by the HR-PKS azaB and is proposed to be transferred to the C4-hydroxyl of azanigerone E by the acyltransferase azaD directly from the ACP domain of azaB (PubMed:22921072). Alternatively, the 2,4-dimethyl-hexanoyl chain may be offloaded from the HR-PKS as a carboxylic acid and converted to an acyl-CoA by azaF (PubMed:22921072). The resulting acyl-CoA molecule could then be taken up as a substrate by AzaD to form azanigerone B (PubMed:22921072). To yield the carboxylic acid substituent in azanigerone A, the hydroxypropyl side chain of azanigerone B would need to undergo a C-C oxidative cleavage catalyzed by cytochrome P450 AzaI (PubMed:22921072). AzaI is proposed to act on a vicinal diol that leads to a C-C bond scission either through an alkoxyradical intermediate or a peroxy complex (PubMed:22921072). In the biosynthesis of azanigerone A, azanigerone B first undergoes hydroxylation at C10, possibly catalyzed by one of the two FAD-dependent monooxygenases encoded in the cluster, azaG or azaL, resulting in the vicinal diol azanigerone C (PubMed:22921072). Oxidative cleavage of azanigerone C by azaI would yield the corresponding aldehyde derivative of azanigerone A (PubMed:22921072). Finally, the dehydrogenase azaJ is proposed to convert the aldehyde functional group into the carboxylic acid, completing the conversion from azanigerone B to azanigerone A (PubMed:22921072). Alternatively, the oxidation of aldehyde to carboxylic acid may be catalyzed by the same P450 enzyme azaI via consecutive oxidation or by endogenous alcohol dehydrogenase (PubMed:22921072).
  Evidence for the pathway: experimental (PMID:22921072)
Member: O-acetyltransferase azaD, gene azaD, UniProt G3XMB8, EC 2.3.1.-
  Function: O-acetyltransferase; part of the gene cluster that mediates the biosynthesis of azaphilones, a class of fungal metabolites characterized by a highly oxygenated pyrano-quinone bicyclic core and exhibiting a broad range of bioactivities (PubMed:22921072). In the first step, the non-reducing polyketide synthase azaA forms the hexaketide precursor from successive condensations of five malonyl-CoA units, presumably with a simple acetyl-CoA starter unit (PubMed:22921072). The reactive polyketide chain then undergoes a PT-mediated C2-C7 cyclization to afford the aromatic ring and is eventually released as an aldehyde through the R-domain (PubMed:22921072). The putative ketoreductase azaE is proposed to catalyze the reduction of the terminal ketone resulting in the early culture product FK17-P2a (PubMed:22921072). The monooxygenase azaH was demonstrated to be the only enzyme required to convert FK17-P2a to azanigerone E (PubMed:22921072). AzaH first hydroxylates the benzaldehyde intermediate FK17-P2a at C4, which triggers the formation of the pyran-ring to afford azanigerone E (PubMed:22921072). In parallel, the 2,4-dimethylhexanoyl chain is synthesized by the HR-PKS azaB and is proposed to be transferred to the C4-hydroxyl of azanigerone E by the acyltransferase azaD directly from the ACP domain of azaB (PubMed:22921072). Alternatively, the 2,4-dimethyl-hexanoyl chain may be offloaded from the HR-PKS as a carboxylic acid and converted to an acyl-CoA by azaF (PubMed:22921072). The resulting acyl-CoA molecule could then be taken up as a substrate by AzaD to form azanigerone B (PubMed:22921072). To yield the carboxylic acid substituent in azanigerone A, the hydroxypropyl side chain of azanigerone B would need to undergo a C-C oxidative cleavage catalyzed by cytochrome P450 AzaI (PubMed:22921072). AzaI is proposed to act on a vicinal diol that leads to a C-C bond scission either through an alkoxyradical intermediate or a peroxy complex (PubMed:22921072). In the biosynthesis of azanigerone A, azanigerone B first undergoes hydroxylation at C10, possibly catalyzed by one of the two FAD-dependent monooxygenases encoded in the cluster, azaG or azaL, resulting in the vicinal diol azanigerone C (PubMed:22921072). Oxidative cleavage of azanigerone C by azaI would yield the corresponding aldehyde derivative of azanigerone A (PubMed:22921072). Finally, the dehydrogenase azaJ is proposed to convert the aldehyde functional group into the carboxylic acid, completing the conversion from azanigerone B to azanigerone A (PubMed:22921072). Alternatively, the oxidation of aldehyde to carboxylic acid may be catalyzed by the same P450 enzyme azaI via consecutive oxidation or by endogenous alcohol dehydrogenase (PubMed:22921072).
  Evidence for the pathway: experimental (PMID:22921072)
Member: Ketoreductase azaE, gene azaE, UniProt G3XMB9, EC 1.-.-.-
  Function: Ketoreductase; part of the gene cluster that mediates the biosynthesis of azaphilones, a class of fungal metabolites characterized by a highly oxygenated pyrano-quinone bicyclic core and exhibiting a broad range of bioactivities (PubMed:22921072). In the first step, the non-reducing polyketide synthase azaA forms the hexaketide precursor from successive condensations of five malonyl-CoA units, presumably with a simple acetyl-CoA starter unit (PubMed:22921072). The reactive polyketide chain then undergoes a PT-mediated C2-C7 cyclization to afford the aromatic ring and is eventually released as an aldehyde through the R-domain (PubMed:22921072). The putative ketoreductase azaE is proposed to catalyze the reduction of the terminal ketone resulting in the early culture product FK17-P2a (PubMed:22921072). The monooxygenase azaH was demonstrated to be the only enzyme required to convert FK17-P2a to azanigerone E (PubMed:22921072). AzaH first hydroxylates the benzaldehyde intermediate FK17-P2a at C4, which triggers the formation of the pyran-ring to afford azanigerone E (PubMed:22921072). In parallel, the 2,4-dimethylhexanoyl chain is synthesized by the HR-PKS azaB and is proposed to be transferred to the C4-hydroxyl of azanigerone E by the acyltransferase azaD directly from the ACP domain of azaB (PubMed:22921072). Alternatively, the 2,4-dimethyl-hexanoyl chain may be offloaded from the HR-PKS as a carboxylic acid and converted to an acyl-CoA by azaF (PubMed:22921072). The resulting acyl-CoA molecule could then be taken up as a substrate by AzaD to form azanigerone B (PubMed:22921072). To yield the carboxylic acid substituent in azanigerone A, the hydroxypropyl side chain of azanigerone B would need to undergo a C-C oxidative cleavage catalyzed by cytochrome P450 AzaI (PubMed:22921072). AzaI is proposed to act on a vicinal diol that leads to a C-C bond scission either through an alkoxyradical intermediate or a peroxy complex (PubMed:22921072). In the biosynthesis of azanigerone A, azanigerone B first undergoes hydroxylation at C10, possibly catalyzed by one of the two FAD-dependent monooxygenases encoded in the cluster, azaG or azaL, resulting in the vicinal diol azanigerone C (PubMed:22921072). Oxidative cleavage of azanigerone C by azaI would yield the corresponding aldehyde derivative of azanigerone A (PubMed:22921072). Finally, the dehydrogenase azaJ is proposed to convert the aldehyde functional group into the carboxylic acid, completing the conversion from azanigerone B to azanigerone A (PubMed:22921072). Alternatively, the oxidation of aldehyde to carboxylic acid may be catalyzed by the same P450 enzyme azaI via consecutive oxidation or by endogenous alcohol dehydrogenase (PubMed:22921072).
  Evidence for the pathway: experimental (PMID:22921072)
